MNXR197861: chlorogenase

Reaction: caffeic acid + L-quinate = chlorogenate + H2O
Mass and charge balanced.
Compounds:
- caffeic acid (MNXM1370996; chebi:36281), C9H8O4, charge 0, SMILES O=C(O)C=CC1=CC(O)=C(O)C=C1
- L-quinate (MNXM736788; chebi:29751), C7H11O6, charge -1, SMILES O=C([O-])[C@]1(O)C[C@@H](O)[C@@H](O)[C@H](O)C1
- chlorogenate (MNXM727308; chebi:57644), C16H17O9, charge -1, SMILES O=C(/C=C/C1=CC(O)=C(O)C=C1)O[C@@H]1C[C@](O)(C(=O)[O-])C[C@@H](O)[C@H]1O
- H2O (WATER; mnx:WATER), H2O, charge 0, SMILES [H]O[H]
EC numbers: 3.1.1.42 (chlorogenate hydrolase)

The same reaction in each source database:
- ModelSEED rxn19301 (chlorogenase; CHLOROGENATE-HYDROLASE-RXN.c; chlorogenate hydrolase; chlorogenic acid esterase): H2O + Chlorogenate = H+ + Quinate + CAFFEATE
